Possible Homo sapiens genes, matched automatically to the figure's text: SMC3

Caption: The engineering and manufacturing process of synthetic in vitro-transcribed (IVT) mRNA, its formulation into lipid nanoparticles (mRNA–LNPs), and the subsequent intracellular delivery pathway. Upon cellular uptake, the mRNA is translated into functional proteins corresponding to the gene of interest (GOI). The figure was created using BioRender
Paper: Status and outlook of mRNA therapeutics for viral diseases. Qiuwei Pan, et al. EMBO Mol Med. 2026 Mar;18(3). PMC12988152, F1
Pathway figure: In vitro manufacturing and translation of therapeutic mRNA
